MNXR130682: tyrosinase

Reaction: 2 4-tert-Butylcatechol + O2 = 2 4-(tert-Butyl)benzo-1,2-quinone + 2 H2O
Mass and charge balanced.
Compounds:
- 4-tert-Butylcatechol (MNXM164320; sabiorkM:21049), C10H14O2, charge 0, SMILES CC(C)(C)C1=CC(O)=C(O)C=C1
- O2 (MNXM735438; chebi:15379), O2, charge 0, SMILES O=O
- 4-(tert-Butyl)benzo-1,2-quinone (MNXM166299; sabiorkM:21036), C10H12O2, charge 0, SMILES CC(C)(C)C1=CC(=O)C(=O)C=C1
- H2O (WATER; mnx:WATER), H2O, charge 0, SMILES [H]O[H]
EC numbers: 1.14.18.1 (tyrosinase)

The same reaction in each source database:
- SABIO-RK 11653: O2 + 2 4-tert-Butylcatechol = 2 H2O + 2 4-tert-Butyl-o-benzoquinone
